Protein: UBR2
Species: Saccharomyces cerevisiae S288C
Database: Gene Ontology annotations (SGD)
Regulator gene: S000004014, putative ubiquitin-protein ligase UBR2

Targets (1):
- RPN4 (S000002178), stress-regulated transcription factor RPN4: target of ubiquitin-protein transferase activity, direct assay, PMID 15504724; target of ubiquitin-protein transferase activity, mutant phenotype, PMID 15504724
